ADP-L-glycero-beta-D-manno-heptose biosynthesis in Campylobacter jejuni (strain RM1221)

Class: Nucleotide-sugar biosynthesis

Sub-pathway: ADP-L-glycero-beta-D-manno-heptose from D-glycero-beta-D-manno-heptose 7-phosphate
Step 1 of 4: Bifunctional protein HldE, gene hldE (CJE1286), UniProt Q5HTW1, EC 2.7.1.167, 2.7.7.70
  D-glycero-beta-D-manno-heptose 7-phosphate + ATP = D-glycero-beta-D-manno-heptose 1,7-bisphosphate + ADP + H(+) [RHEA:27473]
  D-glycero-beta-D-manno-heptose 1-phosphate + ATP + H(+) = ADP-D-glycero-beta-D-manno-heptose + diphosphate [RHEA:27465]
  Function: Catalyzes the phosphorylation of D-glycero-D-manno-heptose 7-phosphate at the C-1 position to selectively form D-glycero-beta-D-manno-heptose-1,7-bisphosphate.
  Function: Catalyzes the ADP transfer from ATP to D-glycero-beta-D-manno-heptose 1-phosphate, yielding ADP-D-glycero-beta-D-manno-heptose.
  Evidence for the pathway: by sequence model
Step 3 of 4: Bifunctional protein HldE, gene hldE (CJE1286), UniProt Q5HTW1, EC 2.7.1.167, 2.7.7.70
  D-glycero-beta-D-manno-heptose 7-phosphate + ATP = D-glycero-beta-D-manno-heptose 1,7-bisphosphate + ADP + H(+) [RHEA:27473]
  D-glycero-beta-D-manno-heptose 1-phosphate + ATP + H(+) = ADP-D-glycero-beta-D-manno-heptose + diphosphate [RHEA:27465]
  Evidence for the pathway: by sequence model
